Pathway figure: The PI3K/Akt/mTOR pathway substrates and associated cellular functions
Paper: Molecular Alterations of PI3K/Akt/mTOR Pathway: A Therapeutic Target in Endometrial Cancer. Athanasia Pavlidou, et al. ScientificWorldJournal. 2014;2014:709736. PMC3913524, F1
Possible Homo sapiens genes, matched automatically to the figure's text: TSC2, RHEB, PTEN, MTOR, RICTOR, EIF4E

Caption: Schematic representation of the PI3K/Akt/mTOR pathway substrates and associated cellular functions. The tumor suppressor protein/lipid PTEN negatively regulates AKT. Following activation, Akt translocates into the cytoplasm and nucleus and phosphorylates TSC2. mTORC1 (mTOR + raptor) and mTORC2 (mTOR + rictor) are two distinct branches of the mTOR pathway. mTORC1 responds to nutrients and growth factors and is regulated by TSC1/2 and Rheb, whereas it is unknown how the mTORC2 complex is regulated. The raptor-mTOR pathway regulates cell growth while rictor-mTOR regulates Akt/PKB to control cell survival, proliferation, and cytoskeleton.
